Fcamr (MGI:MGI:1927803)
Organism: Mus musculus
Type: Gene Ontology causal activity model

Annotated activities:
- Fcamr has IgA binding [PMID 11062505]
- Fcamr has IgM binding [PMID 11062505]
- Fcamr acts causally upstream of or within immune response [PMID 11062505]
- Fcamr has transmembrane signaling receptor activity [PMID 11062505]